Pathway figure: NGF signaling pathways in mediating neurotrophic and nociceptor effects.Notes: NGF signals through the high-affinity TrkA and low p75NTR receptors
Paper: NGF – the TrkA to successful pain treatment. Vinayak Kumar, et al. J Pain Res. 2012;5:279-287. PMC3442742, Figure 1
Automatic matches of the figure's words to Homo sapiens gene names (unchecked): NGF, TRPV1, PDK1

Caption: NGF signaling pathways in mediating neurotrophic and nociceptor effects.Notes: NGF signals through the high-affinity TrkA and low p75NTR receptors. TrkA activates both PI3 kinase (PI3K) and Ras pathways, which lead to cell survival and neurite outgrowth. Signaling through p75NTR leads to apoptosis, which is blocked by the TrkA-activated PI3K pathway. PI3K activation also leads to activation of the nonselective cation channel TRPV1 by phosphorylation, thereby generating action potential for nociceptive functions. Moreover, TRPV1 phosphorylation results in increased translocation of TRPV1 to the plasma membrane to enhance channel activity. Antibody-mediated NGF blockade results in the abolition of both neurotrophic and nociceptor functions.Abbreviation: NGF, nerve growth factor.
